Reaction: nitrite (MNXM107) + H2O2 (MNXM732620) + Ketone (MNXM736420) = O2 (MNXM735438) + Nitroalkane (MNXM739175) + H2O (WATER)
Not balanced or not checked.
Compounds:
- nitrite (MNXM107; chebi:16301), NO2, charge -1, SMILES O=N[O-]
- H2O2 (MNXM732620; chebi:16240), H2O2, charge 0, SMILES [H]OO[H]
- Ketone (MNXM736420; seedM:cpd11733), CO*2, charge 0, SMILES [*]C([*])=O
- O2 (MNXM735438; chebi:15379), O2, charge 0, SMILES O=O
- Nitroalkane (MNXM739175; seedM:cpd03610), NO2*, charge 0, SMILES [*][N+](=O)[O-]
- H2O (WATER; mnx:WATER), H2O, charge 0, SMILES [H]O[H]

The same reaction in each source database:
- ModelSEED: H2O + O2 + Nitroalkane = H2O2 + Nitrite + Ketone

Names: nitroalkane:oxygen oxidoreductase

Source identifiers: ModelSEED rxn40202
MetaNetX MNXR183390
